MNXR129997: reaction in the MetaNetX namespace

Reaction: SSKQ-N-(2,4-dinitrophenyl)ethylenediamine (MNXM162280) + 2-Aminobenzoyl-ALR (MNXM164106) = 2-Aminobenzoyl-ALRSSKQ-N-(2,4-dinitrophenyl)ethylenediamine (MNXM165700) + H2O (WATER)
Not balanced or not checked.
Compounds:
- SSKQ-N-(2,4-dinitrophenyl)ethylenediamine (MNXM162280; sabiorkM:25604)
- 2-Aminobenzoyl-ALR (MNXM164106; sabiorkM:25641)
- 2-Aminobenzoyl-ALRSSKQ-N-(2,4-dinitrophenyl)ethylenediamine (MNXM165700; sabiorkM:25719)
- H2O (WATER; mnx:WATER), H2O, charge 0, SMILES [H]O[H]
EC numbers: 3.4.21

The same reaction in each source database:
- SABIO-RK 10740: H2O + 2-Aminobenzoyl-ALRSSKQ-N-(2,4-dinitrophenyl)ethylenediamine = SSKQ-N-(2,4-dinitrophenyl)ethylenediamine + 2-Aminobenzoyl-ALR
